LAMB3 (Homo sapiens): relations recorded in Comparative Toxicogenomics Database
This database curates links between chemicals and genes. Its gene-to-gene pairs are inferred by rule, often only because both genes are linked to the same chemical, so the cited papers may not show a direct effect.

LAMB3 has its expression controlled by TGFB1 [PMID 30165855].
LAMB3 is affected by 17beta-estradiol [PMID 20226447, 20660070, 30165855]; 2,3,7,8-tetrachlorodibenzodioxine [PMID 21296121, 23238561]; 3,4-dichloroaniline [PMID 24172598]; 6alpha-methylprednisolone [PMID 19192274]; 8-Br-cAMP [PMID 22079614]; Arsenic Trioxide [PMID 29633893]; CGP 52608 [PMID 28238834]; Copper [PMID 20931265, 20971185, 30911355]; N(alpha)-methyl-L-tryptophan [PMID 31054353]; Selenium [PMID 19244175]; acrolein [PMID 32699268]; aflatoxin B1 [PMID 21641981, 27153756]; alpha-pinene [PMID 32699268]; aristolochic acid A [PMID 33212167]; atrazine [PMID 18585445]; azathioprine [PMID 19192274]; benzo[a]pyrene [PMID 27901495, 32717239]; beta-naphthoflavone [PMID 19737606]; bis(2-chloroethyl) sulfide [PMID 18095945, 18300329]; bisphenol A [PMID 25181051, 26063408, 29275510]; butan-1-ol [PMID 29432896]; cadmium atom [PMID 21120746, 22562489, 29741670]; calcitriol [PMID 16002434, 21592394, 26485663]; carmustine [PMID 15980968]; chelator [PMID 30911355].
LAMB3 is affected by chloropicrin [PMID 26352163, 28476498]; cisplatin [PMID 20216102]; cobalt dichloride [PMID 19376846]; copper(II) sulfate [PMID 19549813]; cyclosporin A [PMID 27989131, 33631201]; diethylstilbestrol [PMID 15289156, 19371625]; diuron [PMID 24172598]; ethanol [PMID 29432896]; ethylparaben [PMID 37690743]; formaldehyde [PMID 28937961]; hydrogen peroxide [PMID 20044591]; lamivudine [PMID 15784690]; lysophosphatidic acid [PMID 15541073]; lysophosphatidylcholine [PMID 15541073]; methotrexate [PMID 19192274]; nickel sulfate [PMID 22714537]; ozone [PMID 32699268]; palbociclib [PMID 22869556]; paracetamol [PMID 26690555]; piroxicam [PMID 19192274]; potassium chromate [PMID 22714537]; prednisolone [PMID 19192274]; progesterone [PMID 20226447, 20660070]; silicon dioxide [PMID 23806026]; sodium arsenite [PMID 20371982, 37682722].
LAMB3 is affected by sodium aurothiomalate [PMID 19192274]; sphingosine 1-phosphate [PMID 15541073]; sulforaphane [PMID 26833863]; temozolomide [PMID 31758290]; tert-butyl hydroperoxide [PMID 15336504]; testosterone [PMID 21592394]; tetrathiomolybdate(2-) [PMID 37290678]; thiosemicarbazone [PMID 20931265]; triclosan [PMID 30510588]; valproic acid [PMID 23179753, 25979313]; volatile organic compound [PMID 32699268]; zidovudine [PMID 15784690]; zoledronic acid [PMID 24714768].
LAMB3 is in a complex with LAMA3 [PMID 14681455, 17453709]; LAMC2 [PMID 14681455, 17453709]; RORA.